Triazolam
Homo sapiens, Comparative Toxicogenomics Database, MeSH D014229

Interactions in context:
- CYP3A4 protein affects the metabolism of Triazolam (PMID 15286053, 16042670)
- Ketoconazole inhibits the reaction [CYP3A4 protein results in increased metabolism of Triazolam] (PMID 10952769)
- [Ketoconazole results in decreased activity of CYP3A4 protein] which results in decreased metabolism of Triazolam (PMID 22447115)
- Nicardipine inhibits the reaction [CYP3A4 protein results in increased hydroxylation of Triazolam] (PMID 15863898)
- Triazolam promotes the reaction [CYP3A4 protein results in increased oxidation of 7-benzyloxy-4-trifluoromethylcoumarin] (PMID 19299527)
- Triazolam inhibits the reaction [SLC22A2 protein results in increased uptake of Tetraethylammonium] (PMID 23770354)
- Triazolam inhibits the reaction [SLC22A6 protein results in increased uptake of p-Aminohippuric Acid] (PMID 21561794)

Effects on cell and tissue processes:
- Triazolam results in increased regulation of heart rate, in Heart (PMID 19949319)
